Text mining of the figure suggests these Homo sapiens genes: LATS1, LATS2, SRC, RHO, TEAD1, TEAD2, TEAD4, TEAD3

Caption: VEGF promotes angiogenesis and CSCs self-renewal. VEGF activates RhoGTPases through SRC, which in turn inhibits LATS or promotes cytoskeleton rearrangement to activate YAP/TAZ. The activation of YAP/TAZ can not only promote the movement of VEGFR to the cell membrane to form positive feedback, but also promote angiogenesis and self-renewal of tumor stem cells. The solid arrow represents promotion, the solid dot represents inhibition.
Paper: The Hippo Signaling Pathway: The Trader of Tumor Microenvironment. Duo Yang, et al. Front Oncol. 2021;11:772134. PMC8632547, F4
Pathway figure: Hippo Signaling Pathway: The Trader of Tumor Microenvironment
